# Probable 4-amino-4-deoxy-L-arabinose-phosphoundecaprenol flippase subunit ArnF (arnF, PA3558)

Organism: Pseudomonas aeruginosa PAO1
Location: Cell inner membrane; Multi-pass membrane protein
General function: beta-L-Ara4N-lipid A biosynthetic process